L-lysine biosynthesis via DAP pathway in Protochlamydia amoebophila (strain UWE25)

Class: Amino-acid biosynthesis

Sub-pathway: (S)-tetrahydrodipicolinate from L-aspartate
Step 3 of 4: 4-hydroxy-tetrahydrodipicolinate synthase, gene dapA (pc0686), UniProt Q6MDD9, EC 4.3.3.7
  L-aspartate 4-semialdehyde + pyruvate = (2S,4S)-4-hydroxy-2,3,4,5-tetrahydrodipicolinate + H2O + H(+) [RHEA:34171]
  Location: Cytoplasm
  Function: Catalyzes the condensation of (S)-aspartate-beta-semialdehyde [(S)-ASA] and pyruvate to 4-hydroxy-tetrahydrodipicolinate (HTPA).
  Evidence for the pathway: by sequence model

Sub-pathway: LL-2,6-diaminopimelate from (S)-tetrahydrodipicolinate (aminotransferase route)
Step 1 of 1: LL-diaminopimelate aminotransferase, gene dapL (pc0685), UniProt Q6MDE0, EC 2.6.1.83
  (2S,6S)-2,6-diaminopimelate + 2-oxoglutarate = (S)-2,3,4,5-tetrahydrodipicolinate + L-glutamate + H2O + H(+) [RHEA:23988] PMID:17093042
  Cofactors: pyridoxal 5'-phosphate
  Evidence for the pathway: by sequence model
